Pathway figure: Angiogenesis—An Emerging Role in Organ Fibrosis
Paper: Angiogenesis—An Emerging Role in Organ Fibrosis. Dan Wang, et al. Int J Mol Sci. 2023 Sep;24(18):14123. PMC10532049, F1
Candidate Homo sapiens genes, from OCR of the figure and alias matching: CCL21, NHS, ADAMTS3, CCR7, ADAMTS14, VEGFC, SOX18

Caption: Classical VEGFC/VEGFR3-mediated lymphangiogenesis pathway, including FAO, macrophages and crosstalk signaling. Abbreviation: FAO, Fatty acid β-oxidation; LD, Lipid droplet.
